G6PC2 (Homo sapiens): relations recorded in Recon X
Pathway Commons derived these pairs by rule from the database's reactions. Any PMIDs belong to those reactions, and may not test the pair.

G6PC2 catalyses a step that follows the step catalysed by G6PC1 [PMID 8211187, 8384451, 8407995, 9497333, 10078553, 11297555 and 5 more]; G6PC3 [PMID 8211187, 8384451, 8407995, 9497333, 10078553, 11297555 and 5 more]; H6PD [PMID 2156506, 8211187, 8407995, 9497333, 10078553, 10349511 and 6 more]; MOGS [PMID 8384451, 11946414].
G6PC2 catalyses a step that precedes the step catalysed by G6PC1 [PMID 8211187, 8384451, 8407995, 9497333, 10078553, 11297555 and 5 more]; G6PC3 [PMID 8211187, 8384451, 8407995, 9497333, 10078553, 11297555 and 5 more]; H6PD [PMID 2156506, 8384451, 10349511, 11946414, 12831846, 14722102 and 1 more].
G6PC2 controls consumption of D-glucopyranose [PMID 8384451, 11946414]; D-glucopyranose 6-phosphate(2-) [PMID 8211187, 8407995, 9497333, 10078553, 11297555, 12370122 and 3 more]; Diphosphate; carbamoyl phosphate(2-) [PMID 8384451, 11946414].
G6PC2 controls production of D-glucopyranose [PMID 8211187, 8407995, 9497333, 10078553, 11297555, 12370122 and 4 more]; D-glucopyranose 6-phosphate(2-) [PMID 8384451, 11946414]; ammonium [PMID 8384451, 11946414]; hydrogenphosphate; proton.